Pathway: D-ribose degradation
Organism: Yersinia enterocolitica serotype O:8 / biotype 1B (strain NCTC 13174 / 8081)

Class: Carbohydrate metabolism

Sub-pathway: D-ribose 5-phosphate from beta-D-ribopyranose
Step 1 of 2: D-ribose pyranase, gene rbsD (YE0008), UniProt A1JHR8, EC 5.4.99.62
  beta-D-ribopyranose = beta-D-ribofuranose [RHEA:25432]
  Location: Cytoplasm
  Function: Catalyzes the interconversion of beta-pyran and beta-furan forms of D-ribose.
  Evidence for the pathway: by sequence model
